lrpC-topB operon
Bacillus subtilis 168, SubtiWiki

Genes in order:
1. lrpC (BSU_04250): DNA-binding and -bending protein
2. topB (BSU_04260): DNA topoisomerase III

Sigma factor: sigA
